Mouse Umod PMID:28785050
GO-CAM causal activity model. Organism: Mus musculus.

Activities:
1. activity of Umod [mutant phenotype: PMID 28785050]
   is causally upstream of or within lipid metabolic process [mutant phenotype: PMID 28785050]
2. activity of Umod [mutant phenotype: PMID 28785050]
   is causally upstream of or within connective tissue replacement [mutant phenotype: PMID 28785050]
3. activity of Umod [mutant phenotype: PMID 28785050]
   is causally upstream of or within inflammatory response [mutant phenotype: PMID 28785050]
4. activity of Umod [mutant phenotype: PMID 28785050]
   is causally upstream of or within gene expression [mutant phenotype: PMID 28785050] (In the 2 month-old Tg UmodC147W mice we found 41 up-regulated and 15 down-regulated genes)
5. activity of Umod [mutant phenotype: PMID 28785050]
   is causally upstream of or within chemokine production [mutant phenotype: PMID 28785050]
6. activity of Umod [mutant phenotype: PMID 28785050]
   is causally upstream of or within cellular response to stress [mutant phenotype: PMID 28785050]

Gene products: Umod